# Chrysoviridae RNA-directed RNA polymerase
KEGG ortholog K26635
Symbol: RdRp
